Pathway: 7,8-dihydroneopterin triphosphate biosynthesis
Organism: Escherichia coli (strain UTI89 / UPEC)

Class: Cofactor biosynthesis

Sub-pathway: 7,8-dihydroneopterin triphosphate from GTP
Step 1 of 1: GTP cyclohydrolase 1, gene folE (UTI89_C2427), UniProt Q1R9R9, EC 3.5.4.16
  GTP + H2O = 7,8-dihydroneopterin 3'-triphosphate + formate + H(+) [RHEA:17473]
  Evidence for the pathway: by sequence model
